# Deoxyhypusine hydroxylase (gene DOHH, UniProt Q9BU89, HMDBP09193, locus 19p13.3); also called Deoxyhypusine dioxygenase, Deoxyhypusine monooxygenase, HEAT-like repeat-containing protein 1, hDOHH

Organism: Homo sapiens
Type: enzyme
EC: 1.14.99.29
General function: Involved in binding
Specific function: Catalyzes the hydroxylation of the N(6)-(4-aminobutyl)-L-lysine intermediate to form hypusine, an essential post-translational modification only found in mature eIF-5A factor.
Domains: HEAT_PBS (PF03130)

## Reactions
Protein N(6)-(4-aminobutyl)-L-lysine + AH(2) + Oxygen = protein N(6)-((R)-4-amino-2-hydroxybutyl)-L-lysine + A+Water (experimental data)

## Pathways
eIF5A hypusination

## Associated metabolites
Deoxyhypusine; Oxygen; Water

## Gene Ontology
Biological process: peptidyl-lysine modification to hypusine; post-translational protein modification
Cellular component: cytosol
Function: binding
Molecular function: deoxyhypusine monooxygenase activity; metal ion binding

## References
PMID 15489334, PMID 15057824, PMID 16533814, PMID 16371467, PMID 19706422